Rocuronium
Mus musculus, Comparative Toxicogenomics Database, MeSH D000077123

Effects on cell and tissue processes:
- Rocuronium results in decreased skeletal muscle contraction, in Muscle, Skeletal (PMID 26260118)
